Pathway figure: Consequences of the endosomal–lysosomal network and autophagy dysfunction in AD
Paper: Alzheimer disease. David S. Knopman, et al. Nat Rev Dis Primers. ;7(1):33-33. PMC8574196, F4

Caption: The endosomal–lysosomal pathway, consisting of early and late endosomes/multivesicular bodies and lysosomes, serves diverse functions in neurons relevant to Alzheimer disease (AD). In AD, the earliest changes seen in the brain are swelling of neuronal Rab5-endosomes, reflecting the hyper-activation of Rab5 (Rab5-GTP) by amyloid precursor protein (APP)-βCTF or neuronal overexpression of Rab5. Increased Rab5 activation leads to endosome enlargement and increased endocytosis, which have several cellular consequences relevant for AD. For example, increased endocytosis of AMPA receptors (AMPAR) leads to defects in synaptic plasticity and dendritic spine shrinkage and loss. In addition, abnormal growth factor/receptor-mediated signalling results in the downregulation of AKT-mediated prosurvival signalling and increased GSK-3β-mediated tau hyperphosphorylation (p-tau). Corresponding endosomal–lysosomal activities in astrocytes and microglia coordinate bi-directional trafficking of cargo into and out of cells to maintain them and support the clearance of extracellular material in partnership with autophagy. Autophagy encompasses several mechanisms of constituent delivery to lysosomes, including initial entry of the substrate into late endosomes/multivesicular bodies (microautophagy), chaperone-mediated delivery directly to lysosomes, or macroautophagy, the major route depicted here. The increased induction of autophagy, a cellular stress response, becomes counter-productive as the functioning of autolysosomes and lysosomes is progressively corrupted due to multiple genetic and environmental factors. The result is a substantial build-up of autophagic vacuoles, mainly poorly acidified autolysosomes incompetent in clearing Aβ and βCTF, causing a unique pattern of perikaryal membrane blebbing, trafficking deficits producing autophagic vacuole-filled swellings along axons (dystrophic neurites), and accelerated peri-nuclear Aβ aggregation preceding advanced neuronal degeneration and disintegration, initiating senile plaque formation. An ensuing inflammatory response involving the recruitment of phagocytic microglia to compromised neurons/neurites and a release of damaging cytokines as the extracellular debris is being cleared increases bystander neurotoxicity, affecting neighbouring neurons and senile plaque expansion. LMP, lysosomal membrane permeabilization; LTD, long-term depression; LTP, long-term potentiation; ASC, Aβoptosis-associated speck-like protein.
